Ortholog: spore germination protein AA
KEGG ortholog K06288
Symbol: gerAA

Functional classification:
* KEGG Orthology (KO) > Not Included in Pathway or Brite > Unclassified: signaling and cellular processes > Cell growth

Genes in model organisms:
* Bacillus subtilis subsp. subtilis 168: gerAA

References:
* Setlow P. Spore germination. Curr Opin Microbiol 6:550-6 (2003) doi:10.1016/j.mib.2003.10.001
* Lovdal IS et al. Role of the gerA operon in L-alanine germination of Bacillus licheniformis spores. BMC Microbiol 12:34 (2012) doi:10.1186/1471-2180-12-34
